Organism: Homo sapiens
Source: PhosphoSitePlus regulatory sites

Modified sites with a known effect (4):
- K105 acetylation: LRRVIGAkKDQYFLD | domain SMC_N | function: protein stabilization; molecular association, regulation | process: cell cycle regulation; DNA repair, induced; chromatin organization, altered; cell growth, induced; cytoskeletal reorganization | other binding: DNA (induced) | note: regulates mitotic chromosome segregation and sister chromatid cohesion, ESCO2 KO has growth defects; Sister chromatid cohesion | PMID 18614053; 20501661; 22101327; 22751501; 28847955; 29196537
- K106 acetylation: RRVIGAKkDQYFLDK | domain SMC_N | function: protein stabilization; molecular association, regulation | process: cell cycle regulation; DNA repair, induced; chromatin organization, altered; cell growth, induced; cytoskeletal reorganization | other binding: DNA (induced) | note: regulates mitotic chromosome segregation and sister chromatid cohesion, ESCO2 KO has growth defects; Sister chromatid cohesion | PMID 18614053; 20501661; 22101327; 22751501; 28847955; 29196537
- S1067 phosphorylation: GDVEGSQsQDEGEGS | domain SMC_N | function: phosphorylation | process: cell cycle regulation | note: facilitates phosphorylation of S1083; required for intra-S phase checkpoint | PMID 18442975
- S1083 phosphorylation: ESERGSGsQSSVPSV | domain SMC_N | function: molecular association, regulation | process: cell cycle regulation; DNA repair, induced | other binding: DNA (induced) | note: cohesin binding sites; required for intra-S phase checkpoint | PMID 18442975; 20501661

Protein: SMC3 (structural maintenance of chromosomes 3)
Protein type: Cell cycle regulation; DNA repair, damage
UniProt: Q9UQE7
